Organism: Cyclocybe aegerita AAE3_06595
Core enzymes: TC (Class1)

Genes, in cluster order
- agr4 (QGA30880.1): terpene synthase Agr4

References: PMID 32233445, doi:10.1021/acschembio.0c00155

The cluster makes sesquiterpenes (FunBGCs FBGC00455).